fxr (ZFIN:ZDB-GENE-990415-80)
Organism: Danio rerio
Type: Gene Ontology causal activity model

Annotated activities:
- fxr has steroid binding [direct assay: PMID 22899095]